prt1 regulon
Schizosaccharomyces pombe, Gene Ontology annotations (PomBase)

Regulator gene: SPBC530.05, transcription factor

Targets (36):
- rrp1 (SPAC17A2.12), ATP-dependent DNA helicase: target of RNA polymerase II cis-regulatory region sequence-specific DNA binding, high-throughput direct assay, PMID 40015273
- tco1 (SPAC17G6.02c), RTA1-like protein: target of RNA polymerase II cis-regulatory region sequence-specific DNA binding, high-throughput direct assay, PMID 40015273
- SPOM_SPAC17G6.03 (SPAC17G6.03), phosphoprotein phosphatase: target of RNA polymerase II cis-regulatory region sequence-specific DNA binding, high-throughput direct assay, PMID 40015273
- plb1 (SPAC1A6.04c), lysophospholipase 1: target of RNA polymerase II cis-regulatory region sequence-specific DNA binding, high-throughput direct assay, PMID 40015273
- mug115 (SPAC56F8.14c), protein mug115: target of RNA polymerase II cis-regulatory region sequence-specific DNA binding, high-throughput direct assay, PMID 40015273
- SPOM_SPAC56F8.15 (SPAC56F8.15), uncharacterized protein: target of RNA polymerase II cis-regulatory region sequence-specific DNA binding, high-throughput direct assay, PMID 40015273
- mug116 (SPAC5D6.10c), protein mug116: target of RNA polymerase II cis-regulatory region sequence-specific DNA binding, high-throughput direct assay, PMID 40015273
- acp2 (SPAC631.01c), F-actin-capping protein beta subunit acp2: target of RNA polymerase II cis-regulatory region sequence-specific DNA binding, high-throughput direct assay, PMID 40015273
- bdf2 (SPAC631.02), bromodomain-containing protein: target of RNA polymerase II cis-regulatory region sequence-specific DNA binding, high-throughput direct assay, PMID 40015273
- pvg1 (SPAC8F11.10c), Golgi pyruvyl transferase Pvg1: target of RNA polymerase II cis-regulatory region sequence-specific DNA binding, high-throughput direct assay, PMID 40015273
- mug153 (SPACUNK4.19), protein mug153: target of RNA polymerase II cis-regulatory region sequence-specific DNA binding, high-throughput direct assay, PMID 40015273
- rpn502 (SPAPB8E5.02c), 19S proteasome regulatory subunit Rpn502: target of RNA polymerase II cis-regulatory region sequence-specific DNA binding, high-throughput direct assay, PMID 40015273
- mae1 (SPAPB8E5.03), plasma membrane malate/succinate:proton symporter Mae1: target of RNA polymerase II cis-regulatory region sequence-specific DNA binding, high-throughput direct assay, PMID 40015273
- fhn1 (SPBC1685.13), eisosome assembly protein Fhn1: target of RNA polymerase II cis-regulatory region sequence-specific DNA binding, high-throughput direct assay, PMID 40015273
- the4 (SPBC26H8.11c), acyl-coenzyme A thioesterase The4: target of RNA polymerase II cis-regulatory region sequence-specific DNA binding, high-throughput direct assay, PMID 40015273
- SPOM_SPBC36.02C (SPBC36.02c), spermidine family transporter: target of RNA polymerase II cis-regulatory region sequence-specific DNA binding, high-throughput direct assay, PMID 40015273
- mfs3 (SPBC36.03c), spermidine family transporter: target of RNA polymerase II cis-regulatory region sequence-specific DNA binding, high-throughput direct assay, PMID 40015273
- SPOM_SPBC3H7.05C (SPBC3H7.05c), uncharacterized protein: target of RNA polymerase II cis-regulatory region sequence-specific DNA binding, high-throughput direct assay, PMID 40015273
- SPOM_SPBPB21E7.08 (SPBPB21E7.08), pseudo: target of RNA polymerase II cis-regulatory region sequence-specific DNA binding, high-throughput direct assay, PMID 40015273
- dcr2 (SPCC1020.05), phosphoprotein phosphatase: target of RNA polymerase II cis-regulatory region sequence-specific DNA binding, high-throughput direct assay, PMID 40015273
- bfr1 (SPCC18B5.01c), plasma membrane brefeldin A efflux transporter Bfr1: target of RNA polymerase II cis-regulatory region sequence-specific DNA binding, high-throughput direct assay, PMID 40015273
- pdr16 (SPCC23B6.04c), sec14 family protein: target of RNA polymerase II cis-regulatory region sequence-specific DNA binding, high-throughput direct assay, PMID 40015273
- SPOM_SPNCRNA.1035 (SPNCRNA.1035), ncRNA: target of RNA polymerase II cis-regulatory region sequence-specific DNA binding, high-throughput direct assay, PMID 40015273
- SPOM_SPNCRNA.1237 (SPNCRNA.1237), ncRNA: target of RNA polymerase II cis-regulatory region sequence-specific DNA binding, high-throughput direct assay, PMID 40015273
- SPOM_SPNCRNA.1238 (SPNCRNA.1238), ncRNA: target of RNA polymerase II cis-regulatory region sequence-specific DNA binding, high-throughput direct assay, PMID 40015273
- SPOM_SPNCRNA.1305 (SPNCRNA.1305), ncRNA: target of RNA polymerase II cis-regulatory region sequence-specific DNA binding, high-throughput direct assay, PMID 40015273
- SPOM_SPNCRNA.1389 (SPNCRNA.1389), ncRNA: target of RNA polymerase II cis-regulatory region sequence-specific DNA binding, high-throughput direct assay, PMID 40015273
- SPOM_SPNCRNA.1390 (SPNCRNA.1390), ncRNA: target of RNA polymerase II cis-regulatory region sequence-specific DNA binding, high-throughput direct assay, PMID 40015273
- SPOM_SPNCRNA.1391 (SPNCRNA.1391), ncRNA: target of RNA polymerase II cis-regulatory region sequence-specific DNA binding, high-throughput direct assay, PMID 40015273
- SPOM_SPNCRNA.1443 (SPNCRNA.1443), ncRNA: target of RNA polymerase II cis-regulatory region sequence-specific DNA binding, high-throughput direct assay, PMID 40015273
- SPOM_SPNCRNA.1471 (SPNCRNA.1471), ncRNA: target of RNA polymerase II cis-regulatory region sequence-specific DNA binding, high-throughput direct assay, PMID 40015273
- SPOM_SPNCRNA.472 (SPNCRNA.472), ncRNA: target of RNA polymerase II cis-regulatory region sequence-specific DNA binding, high-throughput direct assay, PMID 40015273
- nc-tco1 (SPNCRNA.600), ncRNA: target of RNA polymerase II cis-regulatory region sequence-specific DNA binding, high-throughput direct assay, PMID 40015273
- SPOM_SPNCRNA.777 (SPNCRNA.777), ncRNA: target of RNA polymerase II cis-regulatory region sequence-specific DNA binding, high-throughput direct assay, PMID 40015273
- SPOM_SPNCRNA.779 (SPNCRNA.779), ncRNA: target of RNA polymerase II cis-regulatory region sequence-specific DNA binding, high-throughput direct assay, PMID 40015273
- SPOM_SPNCRNA.857 (SPNCRNA.857), ncRNA: target of RNA polymerase II cis-regulatory region sequence-specific DNA binding, high-throughput direct assay, PMID 40015273
